Organism: Homo sapiens
Source: DisGeNet, disease

Members (29):
- ALB, CAV1, CELF2, COPS5, CSF3, CTNNB1, CUL1, CUL4A, DERL1, ELMO1, EP300, FBXO6, HLA-A, HLA-B, HLA-C, IFNA2, IFNG, MIF, NEDD4, NOS2, NUCB1, PARP1, PML, PSMC5, PTGER3, PTGIS, RB1, RBX1, VCP

Category: Drug-Induced Stevens Johnson Syndrome